Lpar3, lysophosphatidic acid receptor 3 (Mus musculus)

Lipid-related gene in the LIPID MAPS Proteome Database (LMP000969). Gene ID 65086. UniProt Q544B4.

Synonyms: Edg7; lpA3
Map Location: 3 H2 3 71.03 cM
Similarity: Belongs to the G-protein coupled receptor 1 family.
GO function: lysophosphatidic acid receptor activity (IEA); phospholipid binding (IEA)
GO process: activation of MAPK activity (IDA); bleb assembly (IGI); G-protein coupled receptor signaling pathway (IMP); positive regulation of calcium ion transport (IEA); positive regulation of collateral sprouting (IMP); positive regulation of cytosolic calcium ion concentration involved in phospholipase C-activating G-protein coupled signaling pathway (IEA); positive regulation of MAPK cascade (IDA)
GO component: axon (IDA); integral component of membrane (IEA)
Domains: G protein-coupled receptor, rhodopsin-like; GPCR, rhodopsin-like, 7TM; Lysophosphatidic acid receptor; Lysophosphatidic acid receptor EDG-7